AHR-ligand-ARNT

Organism: Homo sapiens
Modifications: 2,3,7,8-tetrachlorodibenzo-p-dioxin on AHR

Subunits:
Aryl hydrocarbon receptor (AHR, UniProt P35869). Ligand-activated transcriptional activator. Binds to the XRE promoter region of genes it activates. Activates the expression of multiple phase I and II xenobiotic chemical metabolizing enzyme genes (such as the CYP1A1 gene). Mediates biochemical and toxic effects of halogenated aromatic hydrocarbons. Involved in cell-cycle regulation. Likely to play an important role in the development and maturation of many tissues. Regulates the circadian clock by inhibiting the basal and circadian expression of the core circadian component PER1. Inhibits PER1 by repressing the CLOCK-ARNTL/BMAL1 heterodimer mediated transcriptional activation of PER1.
Aryl hydrocarbon receptor nuclear translocator (ARNT, UniProt P27540). Required for activity of the Ah (dioxin) receptor. This protein is required for the ligand-binding subunit to translocate from the cytosol to the nucleus after ligand binding. The complex then initiates transcription of genes involved in the activation of PAH procarcinogens. The heterodimer with HIF1A or EPAS1/HIF2A functions as a transcriptional regulator of the adaptive response to hypoxia.

Reactions it takes part in:
AHR-ligand + Aryl hydrocarbon receptor nuclear translocator => AHR-ligand-ARNT

Regulation:
AHR-ligand-ARNT activates (+) Dioxin response element